Urea Cycle in Escherichia coli O103:H2 str. 12009
Subsystem of iECO103_1326, a genome-scale metabolic model of Escherichia coli O103:H2 str. 12009. It holds 1 reaction and 3 genes.

reaction | equation | compartment | EC | gene rule | PMID
UREA: Urease | H2O + 2 H+ + Urea -> CO2 + 2 Ammonium | cytosol | 3.5.1.5 | ECO103_3798 and ECO103_3799 and ECO103_3797 | -

Genes: ECO103_3798, ECO103_3799, ECO103_3797